Type: synthetic organic

Targets:
BLT1 receptor [LTB4R] (agonist, full agonist; pKd 9.8; human; PMID 9177352)
BLT1 receptor [Ltb4r1] (agonist, full agonist; pKd 9.2; mouse; PMID 9743525)
BLT1 receptor [Ltb4r] (agonist, full agonist; pKd 9.2; rat; PMID 10471406)
BLT2 receptor [LTB4R2] (pKd 7.6-9.7; human)

Ligand: [3H]LTB4